Causal activity model. Organism: Homo sapiens.

1. signaling adaptor activity, enabled by STING1 [PMID 25636800]
   input: IRF3 [PMID 25636800]; TBK1 [PMID 25636800]
   occurs in: endoplasmic reticulum-Golgi intermediate compartment membrane [PMID 32690950]
   part of: cGAS/STING signaling pathway [PMID 25636800]
   small-molecule activator (+): 2'-3'-cGAMP(2-)

2. protein-arginine omega-N symmetric methyltransferase activity, enabled by PRMT5 [PMID 33762328]
   input: CGAS [PMID 33762328]
   part of: negative regulation of cGAS/STING signaling pathway [PMID 33762328]
   directly negatively regulates (-) step 3 (CGAS double-stranded DNA binding) [PMID 33762328]

3. double-stranded DNA binding, enabled by CGAS [PMID 32911482, PMID 32912999]
   occurs in: cytosol [PMID 31544964]
   part of: cGAS/STING signaling pathway [PMID 32911482, PMID 32912999]
   directly positively regulates (+) step 4 (CGAS molecular condensate scaffold activity) [PMID 32911482, PMID 32912999]

4. molecular condensate scaffold activity, enabled by CGAS [PMID 32911482, PMID 32912999]
   occurs in: cytosol [PMID 31544964]
   part of: cGAS/STING signaling pathway [PMID 32911482, PMID 32912999]
   directly positively regulates (+) step 5 (CGAS 2',3'-cyclic GMP-AMP synthase activity) [PMID 30842659, PMID 30842662]

5. 2',3'-cyclic GMP-AMP synthase activity, enabled by CGAS [PMID 32911482, PMID 32912999]
   occurs in: cytosol [PMID 31544964]
   output: 2'-3'-cGAMP(2-) [PMID 32911482]
   part of: cGAS/STING signaling pathway [PMID 32911482, PMID 32912999]

Gene products: CGAS, IRF3, PRMT5, STING1, TBK1

Model: Inhibition of cGAS-STING signaling following CGAS methylation by PRMT5 (Human)